MNXR170582: bacteriochlorophyllide c C-7(1)-hydroxylase

Reaction: 2 5'-deoxyadenosine (MNXM1103313) + 2 H(+) (MNXM1) + 2 L-methionine (MNXM738804) + a bacteriochlorophyllide f (MNXM742270) = 2 S-adenosyl-L-methionine (MNXM1363767) + a bacteriochlorophyllide d (MNXM740728) + H2O (WATER)
Mass and charge balanced.
Compounds:
- 5'-deoxyadenosine (MNXM1103313; chebi:17319), C10H13N5O3, charge 0, SMILES C[C@H]1O[C@@H](N2C=NC3=C2N=CN=C3N)[C@H](O)[C@@H]1O
- H(+) (MNXM1; mnx:PROTON), H, charge 1, SMILES [H+]
- L-methionine (MNXM738804; chebi:57844), C5H11NO2S, charge 0, SMILES CSCC[C@H]([NH3+])C(=O)[O-]
- a bacteriochlorophyllide f (MNXM742270; chebi:139237), C31H25MgN4O5*2, charge -1, SMILES [*]CC1=C(C=O)C2=[N+]3C1=CC1=C([*])C4=C5C(=C6[C@@H](CCC(=O)[O-])[C@H](C)C7=[N+]6[Mg-2]3(N3C(=C7)C(C)=C(C(C)O)C3=C2)N15)CC4=O
- S-adenosyl-L-methionine (MNXM1363767; chebi:59789), C15H23N6O5S, charge 1, SMILES C[S+](CC[C@H]([NH3+])C(=O)[O-])C[C@H]1O[C@@H](N2C=NC3=C2N=CN=C3N)[C@H](O)[C@@H]1O
- a bacteriochlorophyllide d (MNXM740728; chebi:90955), C31H27MgN4O4*2, charge -1, SMILES [*]CC1=C(C)C2=[N+]3C1=CC1=C([*])C4=C5C(=C6[C@@H](CCC(=O)[O-])[C@H](C)C7=[N+]6[Mg-2]3(N3C(=C7)C(C)=C(C(C)O)C3=C2)N15)CC4=O
- H2O (WATER; mnx:WATER), H2O, charge 0, SMILES [H]O[H]
EC numbers: 1.17.98.2 (bacteriochlorophyllide c C-7(1)-hydroxylase)

The same reaction in each source database:
- Rhea 55812: a bacteriochlorophyllide d + 2 S-adenosyl-L-methionine + H2O = a bacteriochlorophyllide f + 2 5'-deoxyadenosine + 2 L-methionine + 2 H(+)
